# fibrosin-1
KEGG ortholog K26253
Symbol: FBRS

## Pathways
Polycomb repressive complex (map03083)

## Functional classification
KEGG Orthology (KO) > Brite Hierarchies > Protein families: genetic information processing > Chromosome and associated proteins
Chromosome and associated proteins > Eukaryotic type > Histone modification proteins > Polycomb repressive complex (PRC) and associated proteins > Noncanonical PRC1 (PRC1.3/1.5)

## Genes in model organisms
Homo sapiens (human): FBRS
Mus musculus (house mouse): Fbrs
Rattus norvegicus (rat): Fbrs
Danio rerio (zebrafish): fbrs

## References
Prakash S and Robbins PW. Fibrosin: a novel lymphokine in wound healing. Exp Mol Pathol 71:247-55 (2001) PMID:11733950
